Pathway figure: Hypothesis regarding the inhibitory signaling of amarogentin in platelet activation
Paper: Amarogentin, a Secoiridoid Glycoside, Abrogates Platelet Activation through PLCγ2-PKC and MAPK Pathways . Ting-Lin Yen, et al. Biomed Res Int. 2014;2014:728019. PMC4020542, Figure 5
Text mining of the figure suggests these Homo sapiens genes: PRKCA, PRKCE, PRKCH, ADCY2, ADCY8, PRKCD, PRKCB, PRKD3, ADCY9, ADCY7, PRKCQ, ADCY3, ADCY1, ADCY4, PRKCI, PRKCG, PRKCZ, SGCB, ADCY6, ADCY10, PLCG2, ADCY5

Caption: Hypothesis regarding the inhibitory signaling of amarogentin in platelet activation. Amarogentin may inhibit both the PLCγ2-PKC-p47 cascades and MAPK signaling pathway, ultimately inhibiting platelet activation. DAG: diacylglycerol; IP3: inositol 1,4,5-trisphosphate.
